Source: MetaCyc pathway diagram

Processes:
1. 4-hydroxybenzoate + all-trans-nonaprenyl diphosphate => diphosphate + 3-nonaprenyl-4-hydroxybenzoate
   catalysed by: UbiA (needs or is activated by a 1-acyl 2-lyso-phosphatidylethanolamine) (inhibited by IPP, a long-chain acyl-CoA, a fatty acid); PlqA; 4-hydroxybenzoate polyprenyl diphosphate transferase [mitochondrial inner membrane]
2. H+ + 3-nonaprenyl-4-hydroxybenzoate => 2-nonaprenylphenol + CO2
   catalysed by: UbiD
3. NADPH + 2-nonaprenylphenol + H+ + O2 => NADP+ + 3-(all-trans-nonaprenyl)benzene-1,2-diol + H2O
   catalysed by: UbiL
4. 3-(all-trans-nonaprenyl)benzene-1,2-diol + SAM => 2-methoxy-6-(all-trans-nonaprenyl)phenol + SAH + H+
5. 2-methoxy-6-(all-trans-nonaprenyl)phenol + O2 + NADPH + H+ => H2O + NADP+ + 2-methoxy-6-all trans-nonaprenyl-1,4-benzoquinol
   catalysed by: UbiL
6. 2-methoxy-6-all trans-nonaprenyl-1,4-benzoquinol + SAM => SAH + H+ + 6-methoxy-3-methyl-2-all-trans-nonaprenyl-1,4-benzoquinol
7. 6-methoxy-3-methyl-2-all-trans-nonaprenyl-1,4-benzoquinol + A(H2) + O2 => H2O + A + 3-demethylubiquinol-9
   catalysed by: PA0655; 5-demethoxyubiquinol hydroxylase
8. 3-demethylubiquinol-9 + SAM => ubiquinol-9 + H+ + SAH
   catalysed by: 3-demethylubiquinone-9 3-O-methyltransferase [multifunctional] [mitochondrial inner membrane] (needs or is activated by Mg2+ [mitochondrial inner membrane]) (inhibited by fumigatol [mitochondrial inner membrane])

This is the pathway ubiquinol-9 biosynthesis (early decarboxylation)

Identifier: PWY-5856
